ILVBL (2-hydroxyacyl-CoA lyase 2, A1L0T0), Homo sapiens
=======================================================

Lipid metabolism enzyme curated in SwissLipids (SLP:000001821). Curated reactions: 2.

- 1 2-hydroxyoctadecanoyl-CoA => 1 heptadecanal + 1 formyl-CoA [RHEA:55197]
- 1 (2R)-hydroxyhexadecanoyl-CoA => 1 pentadecanal + 1 formyl-CoA [RHEA:55213]